A KEGG ortholog group

[Functional classification]
- KEGG Orthology (KO) > Brite Hierarchies > Protein families: genetic information processing > Mitochondrial biogenesis
- Mitochondrial biogenesis > Mitochondrial quality control factors > Mitochondrial respiratory chain complex assembly factors > Complex-IV assembly factors

This ortholog is COX assembly mitochondrial protein 1.
KEGG ortholog K18171
Symbol: CMC1

[Genes in model organisms]
- Homo sapiens (human): CMC1
- Mus musculus (house mouse): Cmc1
- Drosophila melanogaster (fruit fly): CG17996
- Caenorhabditis elegans (nematode): F01F1.2
- Saccharomyces cerevisiae (budding yeast): CMC1
- Arabidopsis thaliana (thale cress): AT5G16060
- Danio rerio (zebrafish): cmc1
- Schizosaccharomyces pombe (fission yeast): cmc2
- Oryza sativa japonica (Japanese rice): 4332303

[References]
- Horn D et al. The conserved mitochondrial twin Cx9C protein Cmc2 Is a Cmc1 homologue essential for cytochrome c oxidase biogenesis. J Biol Chem 285:15088-99 (2010) PMID:20220131
